A lipid-related gene of Homo sapiens (LIPID MAPS Proteome Database).

EC Number: 3.1.1.3
Summary: This gene encodes gastric lipase, an enzyme involved in the digestion of dietary triglycerides in the gastrointestinal tract, and responsible for 30% of fat digestion processes occurring in human. It is secreted by gastric chief cells in the fundic mucosa of the stomach, and it hydrolyzes the ester bonds of triglycerides under acidic pH conditions. The gene is a member of a conserved gene family of lipases that play distinct roles in neutral lipid metabolism. Several transcript variants encoding different isoforms have been found for this gene. [provided by RefSeq, Nov 2010]
Catalytic Activity: Triacylglycerol + H(2)O = diacylglycerol + a carboxylate.
Similarity: Belongs to the AB hydrolase superfamily. Lipase family.
Subcellular Location: Secreted.
KEGG pathways: Fat digestion and absorption; Glycerolipid metabolism
GO function: lipid binding (NAS); malate dehydrogenase activity (IEA); triglyceride lipase activity (TAS)
GO process: lipid catabolic process (IEA); malate metabolic process (IEA); triglyceride metabolic process (NAS)
GO component: extracellular region (IEA); mitochondrion (IEA)
Domains: Alpha/Beta hydrolase fold; Alpha/beta hydrolase fold-1; Lipase, eukaryotic; Partial AB-hydrolase lipase domain

This is LIPF, lipase, gastric (Homo sapiens).